Pathway: nitric oxide reduction
Organism: Salmonella typhimurium (strain LT2 / SGSC1412 / ATCC 700720)

Class: Nitrogen metabolism

Member: Anaerobic nitric oxide reductase transcription regulator NorR, gene norR (STM2839), UniProt Q8ZMJ8
  Function: Required for the expression of anaerobic nitric oxide (NO) reductase, acts as a transcriptional activator for at least the norVW operon. Activation also requires sigma-54.
  Evidence for the pathway: by sequence model
Member: Anaerobic nitric oxide reductase flavorubredoxin, gene norV (STM2840), UniProt Q8ZMJ7
  Cofactors: Fe cation, FMN
  Location: Cytoplasm
  Function: Anaerobic nitric oxide reductase; uses NADH to detoxify nitric oxide (NO), protecting several 4Fe-4S NO-sensitive enzymes. Has at least 2 reductase partners, only one of which (NorW, flavorubredoxin reductase) has been identified. NO probably binds to the di-iron center; electrons enter from the NorW at rubredoxin and are transferred sequentially to the FMN center and the di-iron center. Also able to function as an aerobic oxygen reductase.
  Evidence for the pathway: by sequence model
Member: Nitric oxide reductase FlRd-NAD(+) reductase, gene norW (STM2841), UniProt Q8ZMJ6, EC 1.18.1.-
  2 reduced [nitric oxide reductase rubredoxin domain] + NAD(+) + H(+) = 2 oxidized [nitric oxide reductase rubredoxin domain] + NADH [RHEA:42960]
  Cofactors: FAD
  Location: Cytoplasm
  Evidence for the pathway: by sequence model
